monoterpene biosynthesis

Organism: Arabidopsis thaliana
Source: AraCyc 15.0

Identifier: PWY-3041
Synonyms: limonene biosynthesis; myrcene biosynthesis; (E)-β-ocimene biosynthesis
Pathway class: Monoterpenoid Biosynthesis; Generation of Precursor Metabolite and Energy
Linked pathways: geranyl diphosphate -> geranyl diphosphate biosynthesis
Evidence: experimental
References: PMID 15299125, 10441373, 9442047

Summary:
General Information : Terpenes comprise a very large class of secondary metabolites that serves a variety of different functions in basic and specialized metabolism. The majority of these compounds are likely to operate as direct defense agents because they often exhibit toxic and deterrent effects against plant pathogens and herbivores. However, since all monoterpenes, many sesquiterpenes and a few diterpenes have high vapor pressure at ambient temperature and volatize easily, these compounds could also act at a distance from the plant, seving as attractants or deterrents for pollinators and herbivores, or as signals released after damage by herbivores to attract their predators and parasitoids. In fact, volatile monterpenes and sesquiterpenes have frequently been shown to be emitted from flowers and other aerial parts of the plant, and their release is often developmentally regulated or induced by damage [PMID 12724546, 15310830, 14756770]. Curiously,volatile monoterpenes and sesquiterpenes have also been reported to be synthesized and accumulated in roots and rhizomes of various plant species [PMID 12214699]. As a consequence of their antimicrobial and antiherbivore activity, these substances may serve as direct defenses of below-ground tissue when they accumulate. Structural Information : Monoterpenes contain a 10-carbon backbone and are all synthesized from the common precursor geranyl diphosphate by the action of various monoterpene synthases. One characteristic feature of most terpene synthases (TPSs; monoterpenes, diterpenes, sesquiterpenes) is the formation of multiple products from a single substrate [PMID 9442047]. Comparative sequence analyses have shown that, within the same plant genome, TPSs making different products may be more similar to each other than TPSs making the same product in different species.

Reaction steps:
1. geranyl diphosphate => (-)-β-pinene + diphosphate (EC 4.2.3.120; RXN-5107)
   enzyme: pinene synthase, encoded by AT3G25810.1; evidence: experimental, PMID 12566586
   enzyme: 1,8-cineole synthase, encoded by AT3G25830.1
   enzyme: (-)-(1S,5S)-β-pinene synthase, encoded by TPS-Cin (AT3G25820.1); evidence: experimental, PMID 15299125
2. geranyl diphosphate => (4S)-limonene + diphosphate (EC 4.2.3.16; 4.2.3.16-RXN)
   enzyme: limonene synthase, encoded by TPS-Cin (AT3G25820.1); evidence: experimental, PMID 15299125
   enzyme: limonene synthase, encoded by TPS10 (AT2G24210.1); evidence: experimental, PMID 10700382
   enzyme: (4S)-limonene synthase, encoded by AT3G25810.1; evidence: experimental, PMID 12566586. Note: There is a much higher proportion of (4S)-limonene detected than (4R)-limonene [92% (-)-4S, 8% (+)-4R] [PMID 12566586].
3. geranyl diphosphate => (E)-β-ocimene + diphosphate (EC 4.2.3.106; RXN-5109)
   enzyme: (E)-beta-ocimene synthase, encoded by AT3G25830.1; evidence: experimental, PMID 15299125
   enzyme: (E)-β-ocimene synthase, encoded by TPS-Cin (AT3G25820.1); Km geranyl diphosphate 0.2 µM; evidence: experimental, PMID 15299125
   enzyme: (E)-β-ocimene synthase, encoded by AT3G25810.1; evidence: experimental, PMID 12566586
   enzyme: (E)-β-ocimene, encoded by TPS10 (AT2G24210.1); evidence: experimental, PMID 10700382
   enzyme: (E)-β-ocimene synthase, encoded by TPS03 (AT4G16740.1); Km geranyl diphosphate 6.7 µM; evidence: experimental, PMID 20463089. Note: In the presence of GPP, along with the major product, (E)-β-ocimene, small amounts of (Z)-β-ocimene and myrcene are produced during in vitro enzyme assays using recombinant TPS03 [PMID 20463089].  The Vmax for this reaction was 514.8 +/- 49.8 pkat mg^-1, the kcat was 3.4 x 10^-2 +/- 3.3 x 10^-3 s^-1, and the kcat/Km was 5.12 +/- 0.18 s^-1 mM^-1 [PMID 20463089].
4. geranyl diphosphate => (-)-α-pinene + diphosphate (EC 4.2.3.119; RXN-5106)
   enzyme: pinene synthase, encoded by AT3G25810.1; evidence: experimental, PMID 12566586
   enzyme: α-pinene synthase, encoded by TPS-Cin (AT3G25820.1); evidence: experimental, PMID 15299125
   enzyme: 1,8-cineole synthase, encoded by AT3G25830.1
5. geranyl diphosphate => sabinene + diphosphate (EC 4.2.3; RXN-5103)
   enzyme: sabinene synthase, encoded by AT3G25810.1; evidence: experimental, PMID 12566586
   enzyme: (-)-(1S)-sabinene synthase, encoded by TPS-Cin (AT3G25820.1); evidence: experimental, PMID 15299125
   enzyme: 1,8-cineole synthase, encoded by AT3G25830.1
6. geranyl diphosphate => terpinolene + diphosphate (EC 4.2.3.113; RXN-5108)
   enzyme: terpinolene synthase, encoded by TPS-Cin (AT3G25820.1); evidence: experimental, PMID 15299125
   enzyme: monoterpene synthese [multifunctional], encoded by AT3G25810.1
   enzyme: 1,8-cineole synthase, encoded by AT3G25830.1
   follows step 1
7. geranyl diphosphate => (+)-camphene + diphosphate (EC 4.2.3.116; RXN-8576)
   no enzyme is linked to this step in the database
8. geranyl diphosphate + H2O => 1,8-cineole + diphosphate (EC 4.2.3.108; RXN-12980)
   enzyme: 1,8-cineole synthase, encoded by AT3G25830.1, TPS-Cin (AT3G25820.1)
   enzyme: monoterpene synthese [multifunctional], encoded by AT3G25810.1
9. geranyl diphosphate => (Z)-β-ocimene + diphosphate (EC 4.2.3; RXN-5123)
   no enzyme is linked to this step in the database
10. geranyl diphosphate => β-myrcene + diphosphate (EC 4.2.3.15; RXN-5110)
   enzyme: myrcene synthase//(E)-beta-ocimene synthase, encoded by AT3G25830.1; evidence: experimental, PMID 15299125
   enzyme: myrcene synthase, encoded by TPS10 (AT2G24210.1); evidence: experimental, PMID 10700382
   enzyme: myrcene synthase, encoded by TPS-Cin (AT3G25820.1); evidence: experimental, PMID 15299125
   enzyme: myrcene synthase, encoded by AT3G25810.1; evidence: experimental, PMID 12566586

Genes (4): AT3G25810, TPS-CIN, TPS10, TPS03
